Relations of Homo sapiens OR4E1 in Comparative Toxicogenomics Database, through Pathway Commons

OR4E1 is affected by caffeine [PMID 35688186].